Relations of Homo sapiens SLC25A42 in Comparative Toxicogenomics Database, through Pathway Commons
Gene-to-gene relations here were derived automatically, often by joining two papers through a shared chemical. They need not mean that one gene acts on the other.

SLC25A42 has its expression controlled by ESR2 [PMID 20404318].
SLC25A42 is affected by 17beta-estradiol [PMID 20404318]; 2-methylcholine [PMID 21179406]; acrylamide [PMID 32763439]; aflatoxin B1 [PMID 21641981, 22100608, 33354967]; aristolochic acid A [PMID 33212167]; atrazine [PMID 22378314]; benzo[a]pyrene [PMID 32234424]; cisplatin [PMID 27392435]; cyclosporin A [PMID 20106945]; doxorubicin [PMID 26873546, 29803840]; methyl methanesulfonate [PMID 23649840]; nickel atom [PMID 25583101]; paracetamol [PMID 29067470]; silicon dioxide [PMID 25895662]; sodium arsenite [PMID 25879800, 29361514]; temozolomide [PMID 31758290].